MNXR182875: 2-acylglycerol acylhydrolase

Reaction: 2-Glyceride (MNXM734333) + H2O (WATER) = Fatty acid (MNXM739622) + glycerol (MNXM89612)
Not balanced or not checked.
Compounds:
- 2-Glyceride (MNXM734333; seedM:cpd01431), C4H7O4*, charge 0, SMILES [*]C(=O)OC(CO)CO
- H2O (WATER; mnx:WATER), H2O, charge 0, SMILES [H]O[H]
- Fatty acid (MNXM739622; seedM:cpd19000), CHO2*, charge 0, SMILES [*]C(=O)O[H]
- glycerol (MNXM89612; chebi:17754), C3H8O3, charge 0, SMILES OCC(O)CO

The same reaction in each source database:
- ModelSEED rxn39294 (2-acylglycerol acylhydrolase): H2O + 2-Glyceride = H+ + Glycerol + Fatty acid
